myo-, chiro- and scyllo-inositol degradation

Source: MetaCyc pathway diagram

Processes:
1. 1D-chiro-inositol + NAD+ <=> 1-keto-D-chiro-inositol + H+ + NADH
   catalysed by: IolG
2. 1-keto-D-chiro-inositol <=> scyllo-inosose
   catalysed by: IolI
3. NAD+ + scyllo-inositol => H+ + scyllo-inosose + NADH
   catalysed by: LgdA; IolX
4. scyllo-inosose => 3D-(3,5/4)-trihydroxycyclohexane-1,2-dione + H2O
   catalysed by: IolE (needs or is activated by glutathione, Co2+); IolE (needs or is activated by Co2+, Mn2+)
5. H2O + 3D-(3,5/4)-trihydroxycyclohexane-1,2-dione => 5-deoxy-D-glucuronate + H+
   catalysed by: IolD
6. 5-deoxy-D-glucuronate => 5-dehydro-2-deoxy-D-gluconate
   catalysed by: IolB
7. ATP + 5-dehydro-2-deoxy-D-gluconate => 5-dehydro-2-deoxy-D-gluconate 6-phosphate + ADP + H+
   catalysed by: IolC; 5-dehydro-2-deoxygluconokinase
8. 5-dehydro-2-deoxy-D-gluconate 6-phosphate => DHAP + 3-oxopropanoate
   catalysed by: 5-dehydro-2-deoxyphosphogluconate aldolase; IolJ
9. coenzyme A + 3-oxopropanoate + NAD+ => CO2 + acetyl-CoA + NADH
   catalysed by: malonate-semialdehyde dehydrogenase; malonate semialdehyde dehydrogenase (CoA-acylating); malonate semialdehyde dehydrogenase; malonate semialdehyde dehydrogenase (inhibited by NADH [mitochondrion]); MmsA
10. NADH + H+ + scyllo-inosose <=> myo-inositol + NAD+
   catalysed by: IolG; IolG (inhibited by 1-keto-D-chiro-inositol)

Identifier: PWY-7237
